Reaction: NADP(+) + 3-5-Dihydroxy-Flavanones + H2O = O2 + 3-Hydroxy-Flavanones + NADPH
Not balanced or not checked.
Compounds:
- NADP(+) (MNXM5; chebi:58349), C21H25N7O17P3, charge -3, SMILES NC(=O)C1=CC=C[N+]([C@@H]2O[C@H](COP(=O)([O-])OP(=O)([O-])OC[C@H]3O[C@@H](N4C=NC5=C4N=CN=C5N)[C@H](OP(=O)([O-])[O-])[C@@H]3O)[C@@H](O)[C@H]2O)=C1
- 3-5-Dihydroxy-Flavanones (MNXM740437; seedM:cpd21993), C15H4O4*8, charge 0, SMILES [*]C1=C([*])C([*])=C2C(=O)C([*])C(C3=C([*])C(O)=C([*])C(O)=C3[*])OC2=C1[*]
- H2O (WATER; mnx:WATER), H2O, charge 0, SMILES [H]O[H]
- O2 (MNXM735438; chebi:15379), O2, charge 0, SMILES O=O
- 3-Hydroxy-Flavanones (MNXM736020; seedM:cpd22019), C15H3O3*9, charge 0, SMILES [*]C1=C([*])C([*])=C2C(=O)C([*])C(C3=C([*])C([*])=C([*])C(O)=C3[*])OC2=C1[*]
- NADPH (MNXM738702; chebi:57783), C21H26N7O17P3, charge -4, SMILES NC(=O)C1=CN([C@@H]2O[C@H](COP(=O)([O-])OP(=O)([O-])OC[C@H]3O[C@@H](N4C=NC5=C4N=CN=C5N)[C@H](OP(=O)([O-])[O-])[C@@H]3O)[C@@H](O)[C@H]2O)C=CC1

The same reaction in each source database:
- ModelSEED: NADPH + O2 + 2 H+ + 3-Hydroxy-Flavanones = H2O + NADP + 3-5-Dihydroxy-Flavanones

Names: 3' hydroxy flavanone 5'-hydroxylase; RXN-8671.c; flavanone,NADPH:oxygen oxidoreductase

Source identifiers: ModelSEED rxn25061
MetaNetX MNXR177275
